Isoprenoids metabolism

Organism: Babesia bovis T2Bo
Source: Library of Apicomplexan Metabolic Pathways (LAMP)

Enzymes:
- 1-deoxy-D-xylulose-5-phosphate reductoisomerase; EC Number: 1.1.1.267; Gene id: BBOV_III010740
- 4-hydroxy-3-methylbut-2-enyl diphosphate reductase; EC Number: 1.17.1.2; Gene id: BBOV_III001660
- 4-hydroxy-3-methylbut-2-en-1-yl diphosphate synthase; EC Number: 1.17.7.1; Gene id: BBOV_II006930
- Ferredoxin reductase; EC Number: 1.18.1.2; Gene id: BBOV_IV011290
- 1-deoxy-D-xylulose 5-phosphate synthase; EC Number: 2.2.1.7; Gene id: BBOV_III002600
- 4-(cytidine 5'-diphospho)-2-C-methyl-D-erythritol kinase; EC Number: 2.7.1.148; Gene id: BBOV_II007070
- Pyruvate kinase; EC Number: 2.7.1.40; Gene id: BBOV_III010130
- 2-C-methyl-D-erythritol 4-phosphate cytidylyltransferase; EC Number: 2.7.7.60; Gene id: BBOV_III003490
- 2-C-methyl-D-erythritol 2,4-cyclodiphosphate synthase; EC Number: 4.6.1.12; Gene id: BBOV_IV002810
- Triose phosphate isomerase; EC Number: 5.3.1.1; Gene id: BBOV_II001220
- Triose phosphate transporter; EC Number: none; Gene id: BBOV_I004950
- Triose phosphate transporter; EC Number: none; Gene id: BBOV_I004960
- Triose phosphate transporter; EC Number: none; Gene id: BBOV_I004970
- Ferredoxin; EC Number: none; Gene id: BBOV_II005080
- PEP/Pi translocator; EC Number: none; Gene id: BBOV_IV009970

Isoprenes are the 5-C functional units (monomer) of a variety of naturally occurring compounds termed as terpenoids or isoprenoids. Terpenoids are used as precursors for production of sterols and steroids in animals. Some proteins have terpenoid moieties attached to them in order to boost their attachment to membranes. There are two different metabolic pathways exist in various organisms for the synthesis of isoprene units isopentenyl diphosphate and its isomer dimethylallyl diphosphate. They are mevalonate pathway and non-mevalonate (DOXP/MEP) pathway. The mevalonate pathway utilises acetyl-CoA as substrate and produces HMG-CoA and mevalonate as intermediates in the pathway. This pathway takes place in animals, plants and yeast. The non-mevalonate pathway utilises glyceraldehydes-3-phosphate and pyruvate as substrates. In addition to possessing mevalonate pathway, plants also possess chloroplast based non-mevalonate pathway.
The mevalonate pathway is experimentally proven to be absent in Plasmodium falciparum. In addition, the experiments with DOXP-dependent non-mevalonate pathway inhibitors such as fosmidomycin demonstrated the presence of this non-mevalonate pathway. This pathway has also been validated as an effective drug target. As in plants, this pathway also localises to the plastid, apicoplast [1]. The genes for the enzymes of mevalonate pathway are also absent in the genome, whereas the enzymes of non-mevalonate pathway are present and metabolic pathway was reconstructed in MPMP. The non-mevolate pathway of isoprenoid biosynthesis is also present in Toxoplasma gondii and Neospora caninum. The genes for all the enzymes of the non-mevalonate pathway are present in the genomes of Piroplasma species suggesting the presence of this apicoplast-based pathway. The enzymes for the mevalonate pathway are absent in these genomes.

Sources and fates of metabolites:
- substrate Phosphoenolpyruvate, from Glycolysis
- product Isopentenyl-PP, used in Terpenoid metabolism
- substrate Glycerone-P, from Glycolysis
- product Dimethylallyl-PP, used in Terpenoid metabolism
